BCI-210
Bos taurus, Comparative Toxicogenomics Database, MeSH C506649

BCI-210 results in decreased secretion of protein:
- PTH (PMID 16221703)
